TRNA-queuosine biosynthesis in Burkholderia thailandensis (strain ATCC 700388 / DSM 13276 / CCUG 48851 / CIP 106301 / E264)

Class: tRNA modification

Member: NADPH-dependent 7-cyano-7-deazaguanine reductase, gene queF (BTH_I0548), UniProt Q2T144, EC 1.7.1.13
  7-aminomethyl-7-carbaguanine + 2 NADP(+) = 7-cyano-7-carbaguanine + 2 NADPH + 3 H(+) [RHEA:13409]
  Location: Cytoplasm
  Evidence for the pathway: by sequence model
